SynGO synapse annotation of Kcnq5
GO-CAM causal activity model. Organism: Rattus norvegicus.
Rationale: Fig 1.: immunolabeling of bouton-like structures: High-magnification pictures of cell bodies encrusted with intensely immunolabeled bouton-like struc- tures (arrows). Spherical cells in F from the boxed area in E; globular cells and multipolar cells (arrow) with labeled boutons around somata and proximal dendrites (arrowhead) in G; and neurons in the auditory nerve root with immunoreactive boutons around cell bodies and den- drites in H. Fig 5. Colocalization of KCNQ5 with presynaptic markers (synaptophysin and syntax): Merged confocal images of double fluorescence immunola- beling for KCNQ5 (green color) and markers for synaptic endings (syntaxin in A-D and synaptophysin in E-H, magenta color) in coro- nal sections through auditory brainstem nuclei. Arrows highlight colocalization of both proteins (white color) in neurons from the co- chlear nerve root (A), the anteroventral cochlear nucleus (AVCN; B), the lateral superior olive (LSO; D), the medial nucleus of the trape- zoid body (MNTB; E), the medial superior olive (MSO; F), nuclei of lateral lemniscus (NLL; G), and the central nucleus of the inferior nerve terminates (Rhode et al., 1983; Blackstad et al., 1984; Moore, 1986). In the deep layer of the DCN, KCNQ5 immunoreactivity was found in abundant ending-like structures around cell bodies and proximal dendrites of giant cells, which also are targets of auditory nerve fibers. colliculus (CNIC; H). Fig 7: Los of KCNQ5 staining after ablation of presynaptic fibers: In a different set of experiments, we investigated whether KCNQ5 was present in excitatory endings of the auditory nerve. This was observed in rats cochleotomized at 30 days old (Fig. 7G-I). The degree of cochlear nerve disintegration at its entrance to the CN was evaluated in sections labeled with an anti-calretinin antibody. Most calretinin labeling in fibers had disappeared from the neuropil 10 days after cochlear ablation, indicating exten- sive fiber and terminal degeneration in the CN (Illing et al., 1997; Caminos et al., 2005). In sections from cochleoto- mized animals labeled with immunoperoxidase to detect KCNQ5 immunoreactivity, it was seen that auditory nerve fiber degeneration was matched by a dramatic de- crease of KCNQ5-labeled endings around cell bodies and in the neuropil (Fig. 7H,I). Often, KCNQ5 immunoreac- tivity completely disappeared, which was particularly well seen in synaptic endings around cell bodies in the AVCN (Fig. 7I). Therefore, excitatory endings from the auditory nerve in the AVCN are a main source of synaptic endings where KCNQ5 is expressed.. Experimental description: In a different set of experiments, we investigated whether KCNQ5 was present in excitatory endings of the auditory nerve. This was observed in rats cochleotomized at 30 days old (Fig. 7G-I).
Gene products: Kcnq5

Annotated activities:
1. activity of Kcnq5 [immunodetection assay, microscopy: PMID 17912742]
   occurs in: presynaptic membrane (part of calyx of Held) [PMID 17912742]